# chymase 1
Class: enzyme
Family: S1: Chymotrypsin
Genes: human CMA1; mouse Cma1; rat Cma1

Ligands:
1. JNJ-10311795 (inhibitor, inhibition; pIC50 8.3; human; PMID 17361995)
2. NK3201 (inhibitor, inhibition; pIC50 8.6; human; PMID 14960660)
3. TY-51469 (inhibitor, inhibition; pIC50 8.1; human; PMID 21128860, 17895529)
4. compound 7f [PMID: 29191554] (inhibitor, inhibition; pIC50 8.1; human; PMID 29191554)